Equation: (1'S)-averantin + reduced [NADPH--hemoprotein reductase] + O2 = (1'S,5'S)-5'-hydroxyaverantin + oxidized [NADPH--hemoprotein reductase] + H2O + H(+)
Left side:
- (1'S)-averantin [(S)-averantin(1−)]: CHEBI:77899; formula C20H19O7, charge -1; SMILES CCCCC[C@H](O)c1c(O)cc2c(c1O)C(=O)c1c(O)cc([O-])cc1C2=O
- reduced [NADPH--hemoprotein reductase]: GENERIC:11964; reactive part FMNH2 (CHEBI:57618)
- O2 [dioxygen]: CHEBI:15379; formula O2, charge 0; SMILES O=O
Right side:
- (1'S,5'S)-5'-hydroxyaverantin [(1'S,5'S)-5'-hydroxyaverantin(1−)]: CHEBI:77900; formula C20H19O8, charge -1; SMILES C[C@H](O)CCC[C@H](O)c1c(O)cc2c(c1O)C(=O)c1c(O)cc([O-])cc1C2=O
- oxidized [NADPH--hemoprotein reductase]: GENERIC:11965; reactive part FMN (CHEBI:58210)
- H2O [water]: CHEBI:15377; formula H2O, charge 0; SMILES O
- H(+) [hydron]: CHEBI:15378; formula H, charge 1; SMILES [H+]
Reaction SMILES (left to right): CCCCC[C@H](O)C1=C(O)C2=C(C=C1O)C(=O)C1=C(C2=O)C(O)=CC([O-])=C1.CC1=C(C)C=C2C(=C1)NC1=C(NC(=O)NC1=O)N2C[C@H](O)[C@H](O)[C@H](O)COP(=O)([O-])[O-].O=O>>C[C@H](O)CCC[C@H](O)C1=C(O)C2=C(C=C1O)C(=O)C1=C(C2=O)C(O)=CC([O-])=C1.CC1=C(C)C=C2C(=C1)/N=C1/C(=O)[N-]C(=O)N=C1N2C[C@H](O)[C@H](O)[C@H](O)COP(=O)([O-])[O-].[H]O[H].[H+]
Status: approved, chemically balanced.

Enzymes curated in Swiss-Prot (2 proteins, 2 organisms):
- Aspergillus parasiticus (strain ATCC 56775 / NRRL 5862 / SRRC 143 / SU-1): aflG (Q12732; experimental; PMID:8368836)
- Dothistroma septosporum (strain NZE10 / CBS 128990) (Red band needle blight fungus) (Mycosphaerella pini): avnA (M2YJD1; by similarity)

Literature: PMID:9097431, PMID:8368836

Enzyme classification: EC 1.14.14.116, averantin hydroxylase
Cross-references: MetaCyc RXN-9481; KEGG R10317
Rhea entry RHEA:35571.
